SynGO synapse annotation of Cacna2d2
Organism: Mus musculus
Type: Gene Ontology causal activity model
Rationale: Figure 1,2,8: presynaptic overexpression of CACNA2D2 (α2δ-2 Calcium Channel) was enriched at synaptic puncta Figure 3,4: presynaptic overexpression of CACNA2D2 lead to increased postsynaptic GABAAR recruitment in cultured hippocampal and medium spiny neurons Figure 6: "live-cell labeling of MSNs cotransfected with HA-tagged CACNA2D subunits and soluble eGFP revealed that all CACNA2D isoforms are expressed on the surface of presynaptic axonal varicosities and thus can in theory contribute to synaptic functions in GABAergic neurons" Davies A, et al. 2010 (PMID:20080692, Fig. 4G) showed CACNA2D subunits are most likely linked to the plasma membrane via GPI anchor, hence we selected "anchored component of ... membrane". Experimental description: M&M: "Animal procedures for WT BALB/c and 2 mutant mice were performed" "For pβA-α2δ-2 (v1): Mouse α2δ-2 was cloned from genomic cDNA from mouse brain. Primer sequences were selected according to GenBank NM-001174049. ... This construct was then HindIII/XbaI digested and the cDNA of α2δ-2 was ligated into the pβA vector, yielding pβA-α2δ-2 (v1) (GenBank accession number MK327277)"

Annotated activities:
1. activity of Cacna2d2 [PMID 30683685]
   occurs in: presynaptic active zone membrane (part of GABA-ergic synapse (part of hippocampal formation)) [PMID 30683685]
2. activity of Cacna2d2 [PMID 30683685]
   occurs in: presynaptic active zone membrane (part of GABA-ergic synapse (part of striatum)) [PMID 30683685]

Gene products: Cacna2d2